ANKRD27 (Homo sapiens): relations recorded in Comparative Toxicogenomics Database

ANKRD27 is affected by 2,3,7,8-tetrachlorodibenzodioxine [PMID 19684285]; 2-palmitoylglycerol [PMID 37199045]; Aflatoxin B2 alpha [PMID 30157460]; Arsenic [PMID 25304211]; FR900359 [PMID 37730182]; all-trans-retinoic acid [PMID 33167477]; aristolochic acid A [PMID 33212167]; benzo[a]pyrene [PMID 27901495]; benzo[a]pyrene diol epoxide I [PMID 19150397]; bisphenol A [PMID 28505145, 31601247]; caffeine [PMID 35688186]; carbamazepine [PMID 25979313]; cycloheximide [PMID 19684285]; cyclosporin A [PMID 20106945]; methyl methanesulfonate [PMID 23649840, 26011545]; perfluorononanoic acid [PMID 32588087]; sunitinib [PMID 31533062]; temozolomide [PMID 31758290]; trichostatin A [PMID 28542535]; valproic acid [PMID 25979313, 29154799].